Automatic matches of the figure's words to Homo sapiens gene names (unchecked): MYD88, MT-CO2, IL1B
Automatic matches of the figure's words to Mus musculus gene names (unchecked): Myd88, mt-Co2, 106821731

Caption: Schematic diagram of the NF-κB pathway. Cells express membrane receptors such as toll-like receptors (TLRs), interleukin-1β receptors (IL-1R), tumor necrosis factor receptors (TNFR) and receptor for advanced glycation end products (RAGE). These receptors recognize pro-inflammatory stimuli such as pathogen-associated molecular patterns (PAMPs), damage-associated molecular patterns (DAMPs) and cytokines. Ligand bound PAMPs, DAMPs and cytokines activate downstream adapter proteins such as myeloid differentiation primary response protein 88 (MyD88) and tumor necrosis factor associated factors (TRAF). MyD88 and TRAF activates specific protein kinases such as mitogen activated protein kinases (MAPK) such as IRAK, TAK1, NIK, and ERK 1/2. These kinases activate IκB kinases (IKKα, IKKβ, IKKγ) that phosphorylate IkB-α. In stimulated cells, phosphorylation of IkB leads to its dissociation from the complex, and its proteasomal degradation, allowing NF-kB to translocate to the nucleus, where it binds to specific DNA sequences present in the promoters of numerous target genes, encoding the pro inflammatory cytokines (e.g., IL-1, IL-2, IL-6, TNF-α), chemokines (e.g., IL-8, MIP-1α, MCP1, RANTES, eotaxin), adhesion molecules (e.g., ICAM, VCAM, E-selectin) as well as Cyclooxygenase-2 (Cox-2) and inducible nitric oxide synthase (iNOS).
Paper: Plant polyphenols as inhibitors of NF-κB induced cytokine production—a potential anti-inflammatory treatment for Alzheimer's disease?. Niloo Karunaweera, et al. Front Mol Neurosci. 2015;8:24. PMC4468843, F1
Pathway figure: NFKB pathway
